mycolate biosynthesis (MetaCyc pathway; reactions matched in BKMS-react) (part 1 of 2)

1. lauroyl-CoA + malonyl-[acyl-carrier protein] = 3-oxo-myristoyl-[acyl-carrier protein] + CoA + CO2
   enzyme: beta-ketoacyl-[acyl-carrier-protein] synthase III (EC 2.3.1.180) [Escherichia coli K-12 fabH; Arabidopsis thaliana At1g62640; Bacillus subtilis subsp. subtilis str. 168 fabHA, fabHB]; mycobacterial beta-ketoacyl-[acyl carrier protein] synthase III (EC 2.3.1.301)
   note: Mycobacterial FAS-I provides the arachidoyl-CoA to the FAS-II system for the synthesis of mycolic acids |CITS: [15653820]|; natural substrates
   ids: MetaCyc RXN1G-460; BRENDA BR53230,BS382199,BS459632
2. tetradecanoyl-[acyl-carrier protein] + malonyl-[acyl-carrier protein] = 3-oxohexadecanoyl-[acyl-carrier protein] + CO2 + [acyl-carrier protein]
   enzyme:  (EC 2.3.1); beta-ketoacyl-[acyl-carrier-protein] synthase II (EC 2.3.1.179) [Escherichia coli K-12 fabF; Bacillus subtilis subsp. subtilis str. 168 fabF]; beta-ketoacyl-[acyl-carrier-protein] synthase I (EC 2.3.1.41) [Homo sapiens FASN, OXSM; Mus musculus Fasn, Oxsm; Saccharomyces cerevisiae S288C CEM1, FAS2; Escherichia coli K-12 fabB; Arabidopsis thaliana KAS1, KAS2, KAS]; fatty-acid synthase system (EC 2.3.1.85) [Homo sapiens FASN; Mus musculus Fasn]; fatty-acyl-CoA synthase system (EC 2.3.1.86) [Saccharomyces cerevisiae S288C FAS1, FAS2]
   note: natural substrates
   ids: KEGG R04968; MetaCyc RXN-9539; SABIO-RK 4606; BRENDA BS320873
3. hexadecanoyl-[acyl-carrier protein] + malonyl-[acyl-carrier protein] = 3-oxooctadecanoyl-[acyl-carrier protein] + CO2 + [acyl-carrier protein]
   enzyme:  (EC 2.3.1); beta-ketoacyl-[acyl-carrier-protein] synthase II (EC 2.3.1.179) [Escherichia coli K-12 fabF; Bacillus subtilis subsp. subtilis str. 168 fabF]; very-long-chain 3-oxoacyl-CoA synthase (EC 2.3.1.199) [Homo sapiens ELOVL1, ELOVL2, ELOVL3, ELOVL4, ELOVL5, ELOVL6, ELOVL7; Mus musculus Elovl1, Elovl2, Elovl3, Elovl4, Elovl5, Elovl6, Elovl7; Saccharomyces cerevisiae S288C ELO1, ELO2, ELO3; Arabidopsis thaliana FDH, KCS11, KCS12, HIC, KCS14, KCS15, KCS16, KCS17, FAE1, KCS19, KCS1, KCS20]; beta-ketoacyl-[acyl-carrier-protein] synthase I (EC 2.3.1.41) [Homo sapiens FASN, OXSM; Mus musculus Fasn, Oxsm; Saccharomyces cerevisiae S288C CEM1, FAS2; Escherichia coli K-12 fabB; Arabidopsis thaliana KAS1, KAS2, KAS]
   note: natural substrates
   ids: KEGG R07762; MetaCyc RXN-9632; SABIO-RK 11307; BRENDA BS320874
4. octadecanoyl-[acyl-carrier protein] + malonyl-[acyl-carrier protein] = 3-oxoeicosanoyl-[acyl-carrier protein] + CO2 + [acyl-carrier protein]
   enzyme: beta-ketoacyl-[acyl-carrier-protein] synthase I (EC 2.3.1.41) [Homo sapiens FASN, OXSM; Mus musculus Fasn, Oxsm; Saccharomyces cerevisiae S288C CEM1, FAS2; Escherichia coli K-12 fabB; Arabidopsis thaliana KAS1, KAS2, KAS]
   note: natural substrates, generic, protein
   ids: MetaCyc RXN1G-368; BRENDA BS320876
5. 3-oxotetradecanoyl-[acyl-carrier protein] + NADPH = (R)-3-hydroxytetradecanoyl-[acyl-carrier protein] + NADP+
   enzyme:  (EC 1.1.1); 3-oxoacyl-[acyl-carrier-protein] reductase (EC 1.1.1.100) [Homo sapiens CBR4, FASN; Mus musculus Cbr4, Fasn; Saccharomyces cerevisiae S288C OAR1, FAS2; Escherichia coli K-12 fabG; Arabidopsis thaliana At1g24360; Bacillus subtilis subsp. subtilis str. 168 fabG];  (EC 2.3.1); fatty-acid synthase system (EC 2.3.1.85) [Homo sapiens FASN; Mus musculus Fasn]; fatty-acyl-CoA synthase system (EC 2.3.1.86) [Saccharomyces cerevisiae S288C FAS1, FAS2]
   note: natural substrates
   ids: KEGG R04566; MetaCyc RXN-9536; BRENDA BS460626
6. (3R)-3-Hydroxytetradecanoyl-[acyl-carrier protein] <=> trans-Tetradec-2-enoyl-[acp] + H2O
   enzyme:  (EC 2.3.1); fatty-acid synthase system (EC 2.3.1.85) [Homo sapiens FASN; Mus musculus Fasn]; fatty-acyl-CoA synthase system (EC 2.3.1.86) [Saccharomyces cerevisiae S288C FAS1, FAS2];  (EC 4.2.1); 3-hydroxyacyl-[acyl-carrier-protein] dehydratase (EC 4.2.1.59) [Homo sapiens FASN, HTD2; Mus musculus Fasn; Saccharomyces cerevisiae S288C FAS1; Escherichia coli K-12 fabA, fabZ; Arabidopsis thaliana MTHD; Bacillus subtilis subsp. subtilis str. 168 fabZ]
   note: natural substrates
   ids: KEGG R04568; MetaCyc RXN-9537
7. (2E)-Octadecenoyl-[acp] + NADH + H+ <=> Octadecanoyl-[acyl-carrier protein] + NAD+
   enzyme:  (EC 2.3.1);  (EC 1.3.1); enoyl-[acyl-carrier-protein] reductase (NADH) (EC 1.3.1.9) [Saccharomyces cerevisiae S288C FAS1; Escherichia coli K-12 fabI; Arabidopsis thaliana MOD1; Bacillus subtilis subsp. subtilis str. 168 fabI]
   note: natural substrates
   ids: KEGG R07765; MetaCyc RXN-9635
8. Tetradecanoyl-[acp] + NAD+ <=> trans-Tetradec-2-enoyl-[acp] + NADH + H+
   enzyme: enoyl-[acyl-carrier-protein] reductase (NADH) (EC 1.3.1.9) [Saccharomyces cerevisiae S288C FAS1; Escherichia coli K-12 fabI; Arabidopsis thaliana MOD1; Bacillus subtilis subsp. subtilis str. 168 fabI];  (EC 2.3.1)
   note: natural substrates
   ids: KEGG R04966; MetaCyc RXN-9662
9. Hexadecanoyl-[acp] + NAD+ <=> trans-Hexadec-2-enoyl-[acp] + NADH + H+
   enzyme:  (EC 2.3.1); enoyl-[acyl-carrier-protein] reductase (NADH) (EC 1.3.1.9) [Saccharomyces cerevisiae S288C FAS1; Escherichia coli K-12 fabI; Arabidopsis thaliana MOD1; Bacillus subtilis subsp. subtilis str. 168 fabI]
   note: natural substrates
   ids: KEGG R04969; MetaCyc RXN-9663
10. (3R)-3-hydroxyhexadecanoyl-[acp] = H2O + (2E)-hexadec-2-enoyl-[acp]
   enzyme: 3-hydroxyacyl-[acyl-carrier-protein] dehydratase (EC 4.2.1.59) [Homo sapiens FASN, HTD2; Mus musculus Fasn; Saccharomyces cerevisiae S288C FAS1; Escherichia coli K-12 fabA, fabZ; Arabidopsis thaliana MTHD; Bacillus subtilis subsp. subtilis str. 168 fabZ]
   note: The enzyme is specific for 3-hydroxyacyl-[acyl-carrier protein] derivatives (C12 to C16), and has the highest activity on the C16 derivative.; natural substrates
   ids: MetaCyc 4.2.1.61-RXN
11. (3R)-3-hydroxyhexadecanoyl-[acp] + NADP+ = 3-oxohexadecanoyl-[acp] + NADPH + H+
   enzyme: 3-oxoacyl-[acyl-carrier-protein] reductase (EC 1.1.1.100) [Homo sapiens CBR4, FASN; Mus musculus Cbr4, Fasn; Saccharomyces cerevisiae S288C OAR1, FAS2; Escherichia coli K-12 fabG; Arabidopsis thaliana At1g24360; Bacillus subtilis subsp. subtilis str. 168 fabG]
   note: natural substrates
   ids: MetaCyc RXN-9540
12. lignoceroyl-[acp domain within a fatty acid synthase] + malonyl-CoA + H+ = 3-oxohexacosanoyl-[acp domain within a fatty acid synthase] + coenzyme A + CO2
   enzyme: fatty-acyl-CoA synthase system (EC 2.3.1.86) [Saccharomyces cerevisiae S288C FAS1, FAS2]
   note: natural substrates, protein
   ids: MetaCyc RXN-10059
13. lignoceroyl-[acp domain within a fatty acid synthase] + NAD+ = (2E)-tetracos-2-enoyl-[acp domain within a fatty acid synthase] + NADH + H+
   enzyme: fatty-acyl-CoA synthase system (EC 2.3.1.86) [Saccharomyces cerevisiae S288C FAS1, FAS2]
   note: natural substrates, protein
   ids: MetaCyc RXN1G-526
14. stearoyl-[acp domain within a fatty acid synthase] + malonyl-CoA + H+ = 3-oxoicosanoyl-[acp domain within a fatty acid synthase] + CO2 + coenzyme A
   enzyme: fatty-acyl-CoA synthase system (EC 2.3.1.86) [Saccharomyces cerevisiae S288C FAS1, FAS2]
   note: natural substrates, protein
   ids: MetaCyc RXN-21719
15. icosanoyl-[acp domain within a fatty acid synthase] + malonyl-CoA + H+ = 3-oxodocosanoyl-[acp domain within a fatty acid synthase] + CO2 + coenzyme A
   enzyme: fatty-acyl-CoA synthase system (EC 2.3.1.86) [Saccharomyces cerevisiae S288C FAS1, FAS2]
   note: natural substrates, protein
   ids: MetaCyc RXN-21723
16. docosanoyl-[acp domain within a fatty acid synthase] + malonyl-CoA + H+ = 3-oxotetracosanoyl-[acp domain within a fatty acid synthase] + CO2 + coenzyme A
   enzyme: fatty-acyl-CoA synthase system (EC 2.3.1.86) [Saccharomyces cerevisiae S288C FAS1, FAS2]
   note: natural substrates, protein
   ids: MetaCyc RXN1G-499
17. palmitoyl-[acp domain within a fatty acid synthase] + malonyl-CoA + H+ = 3-oxooctadecanoyl-[acp domain within a fatty acid synthase] + CO2 + coenzyme A
   enzyme: fatty-acyl-CoA synthase system (EC 2.3.1.86) [Saccharomyces cerevisiae S288C FAS1, FAS2]
   note: natural substrates, protein
   ids: MetaCyc RXN3O-1803
18. (3R)-3-hydroxyhexacosanoyl-[acp domain within a fatty acid synthase] + NADP+ = 3-oxohexacosanoyl-[acp domain within a fatty acid synthase] + NADPH + H+
   enzyme: fatty-acyl-CoA synthase system (EC 2.3.1.86) [Saccharomyces cerevisiae S288C FAS1, FAS2]
   note: natural substrates, protein
   ids: MetaCyc RXN-10060
19. (3R)-3-hydroxyhexacosanoyl-[acp domain within a fatty acid synthase] = (2E)-hexacos-2-enoyl-[acp domain within a fatty acid synthase] + H2O
   enzyme: fatty-acyl-CoA synthase system (EC 2.3.1.86) [Saccharomyces cerevisiae S288C FAS1, FAS2]
   note: natural substrates, protein
   ids: MetaCyc RXN-10061
20. cerotoyl-[acp domain within a fatty acid synthase] + NADP+ = (2E)-hexacos-2-enoyl-[acp domain within a fatty acid synthase] + NADPH + H+
   enzyme: fatty-acyl-CoA synthase system (EC 2.3.1.86) [Saccharomyces cerevisiae S288C FAS1, FAS2]
   note: natural substrates, protein
   ids: MetaCyc RXN-10062
21. cerotoyl-[acp domain within a fatty acid synthase] + coenzyme A = cerotoyl-CoA + [acyl carrier protein] domain within a fatty acid synthase
   enzyme: fatty-acyl-CoA synthase system (EC 2.3.1.86) [Saccharomyces cerevisiae S288C FAS1, FAS2]
   note: Cerotoyl-CoA becomes the short α-alkyl chain and methyl carboxyl segment of all mycolic acids |CITS: [15653820]|; natural substrates, generic, protein
   ids: MetaCyc RXN1G-536
22. cis-delta21-39-hydroxy-40-methyl-C59:1-[acp] + oxidized electron carrier = cis-delta21-39-oxo-40-methyl-C59:1-[acp] + reduced two electron carrier
   enzyme:  (EC 1.1.1)
   note: natural substrates, generic
   ids: MetaCyc RXN-15338
23. trans-delta20-39-hydroxy-40-methyl-C60:1-[acp] + oxidized electron carrier = trans-delta20-39-oxo-40-methyl-C60:1-[acp] + reduced two electron carrier
   enzyme:  (EC 1.1)
   note: natural substrates, generic
   ids: MetaCyc RXN-15339
24. C78-alpha-mycolate-[pks13] + oxidized electron carrier = 3-oxo-C78-alpha-mycolate-[pks13] + reduced two electron carrier
   enzyme:  (EC 1.1)
   note: natural substrates, generic
   ids: MetaCyc RXN1G-1486
25. C85-cis-methoxy-mycolate-[pks13] + oxidized electron carrier = 3-oxo-C85-cis-methoxy-mycolate-[pks13] + reduced two electron carrier
   enzyme:  (EC 1.1)
   note: natural substrates, generic
   ids: MetaCyc RXN1G-1527
26. C86-trans-methoxy-mycolate-[pks13] + oxidized electron carrier = 3-oxo-C86-trans-methoxy-mycolate-[pks13] + reduced two electron carrier
   enzyme:  (EC 1.1)
   note: natural substrates, generic
   ids: MetaCyc RXN1G-1528
27. C86-cis-keto-mycolate-[pks13] + oxidized electron carrier = 3-oxo-C86-cis-keto-mycolate-[pks13] + reduced two electron carrier
   enzyme:  (EC 1.1)
   note: natural substrates, generic
   ids: MetaCyc RXN1G-1529
28. C87-trans-keto-mycolate-[pks13] + oxidized electron carrier = 3-oxo-C87-trans-keto-mycolate-[pks13] + reduced two electron carrier
   enzyme:  (EC 1.1)
   note: natural substrates, generic
   ids: MetaCyc RXN1G-1530
29. S-adenosyl-L-methionine + cis-delta19-37-hydroxy-38-methyl-C57:1-[acp] = cis-delta19-37-methoxy-38-methyl-C57:1-[acp] + S-adenosyl-L-homocysteine + H+
   enzyme:  (EC 2.1.1)
   note: natural substrates
   ids: MetaCyc RXN-15340
30. S-adenosyl-L-methionine + trans-delta18-37-hydroxy-20,38-dimethyl-C58:1-[acp] = trans-delta18-37-methoxy-20,38-dimethyl-C58:1-[acp] + S-adenosyl-L-homocysteine + H+
   enzyme:  (EC 2.1.1)
   note: natural substrates
   ids: MetaCyc RXN-15342
31. S-adenosyl-L-methionine + cis,cis-delta19-37-C56:2-[acp] + H2O = cis-delta19-37-hydroxy-38-methyl-C57:1-[acp] + S-adenosyl-L-homocysteine + H+
   enzyme:  (EC 2.1.1)
   note: natural substrates
   ids: MetaCyc RXN1G-2527
32. S-adenosyl-L-methionine + cis-delta19-37-methoxy-38-methyl-C57:1-[acp] = cis-methoxy-C59-meroacyl-[acp] + S-adenosyl-L-homocysteine + H+
   enzyme: cyclopropane-fatty-acyl-phospholipid synthase (EC 2.1.1.79) [Escherichia coli K-12 cfa]
   note: natural substrates, generic
   ids: MetaCyc RXN1G-2544
33. S-adenosyl-L-methionine + cis-delta19-37-hydroxy-38-methyl-C57:1-[acp] = trans-delta18-37-hydroxy-20,38-dimethyl-C58:1-[acp] + S-adenosyl-L-homocysteine + H+
   enzyme:  (EC 2.1.1)
   note: natural substrates
   ids: MetaCyc RXN1G-3232
34. S-adenosyl-L-methionine + trans-delta18-37-methoxy-20,38-dimethyl-C58:1-[acp] = trans-methoxy-C60-meroacyl-[acp] + S-adenosyl-L-homocysteine + H+
   enzyme:  (EC 2.1.1)
   note: natural substrates, generic
   ids: MetaCyc RXN1G-3256
35. S-adenosyl-L-methionine + cis,cis-delta21,39-C58:2-[acp] + H2O = cis-delta21-39-hydroxy-40-methyl-C59:1-[acp] + S-adenosyl-L-homocysteine + H+
   enzyme:  (EC 2.1.1)
   note: natural substrates
   ids: MetaCyc RXN1G-3613
36. S-adenosyl-L-methionine + cis-delta21-39-oxo-40-methyl-C59:1-[acp] = cis-keto-C60-meroacyl-[acp] + S-adenosyl-L-homocysteine + H+
   enzyme: cyclopropane-fatty-acyl-phospholipid synthase (EC 2.1.1.79) [Escherichia coli K-12 cfa]
   note: natural substrates, generic
   ids: MetaCyc RXN1G-3641
37. S-adenosyl-L-methionine + cis-delta21-39-hydroxy-40-methyl-C59:1-[acp] = trans-delta20-39-hydroxy-40-methyl-C60:1-[acp] + S-adenosyl-L-homocysteine + H+
   enzyme:  (EC 2.1.1)
   note: natural substrates
   ids: MetaCyc RXN1G-3660
38. S-adenosyl-L-methionine + cis,cis-delta19,31-C50:2-[acp] = C52-alpha-meroacyl-[acp] + S-adenosyl-L-homocysteine + H+
   enzyme:  (EC 2.1.1)
   note: natural substrates, generic
   ids: MetaCyc RXN1G-45
39. (3R)-3-hydroxyoctadecanoyl-[acp domain within a fatty acid synthase] + NADP+ = 3-oxooctadecanoyl-[acp domain within a fatty acid synthase] + NADPH + H+
   enzyme: fatty-acyl-CoA synthase system (EC 2.3.1.86) [Saccharomyces cerevisiae S288C FAS1, FAS2]
   note: natural substrates, protein
   ids: MetaCyc RXN-20769
40. (3R)-3-hydroxyoctadecanoyl-[acp domain within a fatty acid synthase] = (2E)-octadec-2-enoyl-[acp domain within a fatty acid synthase] + H2O
   enzyme: fatty-acyl-CoA synthase system (EC 2.3.1.86) [Saccharomyces cerevisiae S288C FAS1, FAS2]
   note: natural substrates, protein
   ids: MetaCyc RXN-20770
41. stearoyl-[acp domain within a fatty acid synthase] + NADP+ = (2E)-octadec-2-enoyl-[acp domain within a fatty acid synthase] + NADPH + H+
   enzyme: fatty-acyl-CoA synthase system (EC 2.3.1.86) [Saccharomyces cerevisiae S288C FAS1, FAS2]
   note: natural substrates, protein
   ids: MetaCyc RXN3O-5293
42. (3R)-3-hydroxyicosanoyl-[acp domain within a fatty acid synthase] + NADP+ = 3-oxoicosanoyl-[acp domain within a fatty acid synthase] + NADPH + H+
   enzyme: fatty-acyl-CoA synthase system (EC 2.3.1.86) [Saccharomyces cerevisiae S288C FAS1, FAS2]
   note: natural substrates, protein
   ids: MetaCyc RXN-21720
43. (3R)-3-hydroxyicosanoyl-[acp domain within a fatty acid synthase] = (2E)-icos-2-enoyl-[acp domain within a fatty acid synthase] + H2O
   enzyme: fatty-acyl-CoA synthase system (EC 2.3.1.86) [Saccharomyces cerevisiae S288C FAS1, FAS2]
   note: natural substrates, protein
   ids: MetaCyc RXN-21721
44. icosanoyl-[acp domain within a fatty acid synthase] + NADP+ = (2E)-icos-2-enoyl-[acp domain within a fatty acid synthase] + NADPH + H+
   enzyme: fatty-acyl-CoA synthase system (EC 2.3.1.86) [Saccharomyces cerevisiae S288C FAS1, FAS2]
   note: natural substrates, protein
   ids: MetaCyc RXN-21722
45. (3R)-3-hydroxydocosanoyl-[acp domain within a fatty acid synthase] + NADP+ = 3-oxodocosanoyl-[acp domain within a fatty acid synthase] + NADPH + H+
   enzyme: fatty-acyl-CoA synthase system (EC 2.3.1.86) [Saccharomyces cerevisiae S288C FAS1, FAS2]
   note: natural substrates, protein
   ids: MetaCyc RXN-21724
46. (3R)-3-hydroxydocosanoyl-[acp domain within a fatty acid synthase] = (2E)-docos-2-enoyl-[acp domain within a fatty acid synthase] + H2O
   enzyme: fatty-acyl-CoA synthase system (EC 2.3.1.86) [Saccharomyces cerevisiae S288C FAS1, FAS2]
   note: natural substrates, protein
   ids: MetaCyc RXN-21725
47. docosanoyl-[acp domain within a fatty acid synthase] + NADP+ = (2E)-docos-2-enoyl-[acp domain within a fatty acid synthase] + NADPH + H+
   enzyme: fatty-acyl-CoA synthase system (EC 2.3.1.86) [Saccharomyces cerevisiae S288C FAS1, FAS2]
   note: natural substrates, protein
   ids: MetaCyc RXN-21726
48. (3R)-3-hydroxyoctadecanoyl-[acp] + NADP+ = 3-oxooctadecanoyl-[acp] + NADPH + H+
   enzyme: 3-oxoacyl-[acyl-carrier-protein] reductase (EC 1.1.1.100) [Homo sapiens CBR4, FASN; Mus musculus Cbr4, Fasn; Saccharomyces cerevisiae S288C OAR1, FAS2; Escherichia coli K-12 fabG; Arabidopsis thaliana At1g24360; Bacillus subtilis subsp. subtilis str. 168 fabG]
   note: natural substrates
   ids: MetaCyc RXN-9633
49. (3R)-3-hydroxyoctadecanoyl-[acp] = (2E)-octadec-2-enoyl-[acp] + H2O
   enzyme: 3-hydroxyacyl-[acyl-carrier-protein] dehydratase (EC 4.2.1.59) [Homo sapiens FASN, HTD2; Mus musculus Fasn; Saccharomyces cerevisiae S288C FAS1; Escherichia coli K-12 fabA, fabZ; Arabidopsis thaliana MTHD; Bacillus subtilis subsp. subtilis str. 168 fabZ]
   note: natural substrates
   ids: MetaCyc RXN-9634
50. cis-delta17-C36:1-[acp] + malonyl-[acp] + H+ = cis-delta19-3-oxo-C38:1-[acp] + soluble [acyl-carrier protein] + CO2
   enzyme: meromycolic acid 3-oxoacyl-(acyl carrier protein) synthase I (EC 2.3.1.293)
   note: natural substrates, generic, protein
   ids: MetaCyc RXN1G-1003
51. cis-delta17-C36:1-[acp] + NAD+ = trans-delta2-cis-delta17-C36:2-[acp] + NADH + H+
   enzyme: meromycolic acid enoyl-[acyl-carrier-protein] reductase (EC 1.3.1.118)
   note: natural substrates
   ids: MetaCyc RXN1G-962
52. cis,cis-delta11,29-C48:2-[acp] + malonyl-[acp] + H+ = cis,cis-delta13,31-3-oxo-C50:2-[acp] + soluble [acyl-carrier protein] + CO2
   enzyme: meromycolic acid 3-oxoacyl-(acyl carrier protein) synthase II (EC 2.3.1.294)
   note: natural substrates, generic, protein
   ids: MetaCyc RXN1G-1015
53. cis,cis-delta13,31-C50:2-[acp] + malonyl-[acp] + H+ = cis,cis-delta15,33-3-oxo-C52:2-[acp] + soluble [acyl-carrier protein] + CO2
   enzyme: meromycolic acid 3-oxoacyl-(acyl carrier protein) synthase II (EC 2.3.1.294)
   note: natural substrates, generic, protein
   ids: MetaCyc RXN1G-1212
54. cis-delta19-C38:1-[acp] + malonyl-[acp] + H+ = cis-delta21-3-oxo-C40:1-[acp] + soluble [acyl-carrier protein] + CO2
   enzyme: meromycolic acid 3-oxoacyl-(acyl carrier protein) synthase I (EC 2.3.1.293)
   note: natural substrates, generic, protein
   ids: MetaCyc RXN1G-132
55. cis-delta9-C28:1-[acp] + malonyl-[acp] + H+ = cis-delta11-3-oxo-C30:1-[acp] + soluble [acyl-carrier protein] + CO2
   enzyme: meromycolic acid 3-oxoacyl-(acyl carrier protein) synthase I (EC 2.3.1.293)
   note: natural substrates, generic, protein
   ids: MetaCyc RXN1G-138
56. cis,cis-delta7,19-C38:2-[acp] + malonyl-[acp] + H+ = cis,cis-delta9,21-3-oxo-C40:2-[acp] + soluble [acyl-carrier protein] + CO2
   enzyme: meromycolic acid 3-oxoacyl-(acyl carrier protein) synthase II (EC 2.3.1.294)
   note: natural substrates, generic, protein
   ids: MetaCyc RXN1G-172
57. cis,cis-delta3,15-C34:2-[acp] + malonyl-[acp] + H+ = cis,cis-delta5,17-3-oxo-C36:2-[acp] + soluble [acyl-carrier protein] + CO2
   enzyme: meromycolic acid 3-oxoacyl-(acyl carrier protein) synthase II (EC 2.3.1.294)
   note: natural substrates, generic, protein
   ids: MetaCyc RXN1G-202
58. (7Z)-hexacos-7-enoyl-[acp] + malonyl-[acp] + H+ = (9Z)-3-oxooctacos-9-enoyl-[acp] + soluble [acyl-carrier protein] + CO2
   enzyme: meromycolic acid 3-oxoacyl-(acyl carrier protein) synthase I (EC 2.3.1.293)
   note: natural substrates, generic, protein
   ids: MetaCyc RXN1G-218
59. cis-delta11-C30:1-[acp] + malonyl-[acp] + H+ = cis-delta13-3-oxo-C32:1-[acp] + soluble [acyl-carrier protein] + CO2
   enzyme: meromycolic acid 3-oxoacyl-(acyl carrier protein) synthase I (EC 2.3.1.293)
   note: natural substrates, generic, protein
   ids: MetaCyc RXN1G-236
60. (3Z)-docos-3-enoyl-[acp] + malonyl-[acp] + H+ = (5Z)-3-oxotetracos-5-enoyl-[acp] + soluble [acyl-carrier protein] + CO2
   enzyme: meromycolic acid 3-oxoacyl-(acyl carrier protein) synthase I (EC 2.3.1.293)
   note: natural substrates, generic, protein
   ids: MetaCyc RXN1G-26
61. (5Z)-tetracos-5-enoyl-[acp] + malonyl-[acp] + H+ = (7Z)-3-oxohexacos-7-enoyl-[acp] + soluble [acyl-carrier protein] + CO2
   enzyme: meromycolic acid 3-oxoacyl-(acyl carrier protein) synthase I (EC 2.3.1.293)
   note: natural substrates, generic, protein
   ids: MetaCyc RXN1G-306
62. cis,cis-delta11,23-C42:2-[acp] + malonyl-[acp] + H+ = cis,cis-delta13,25-3-oxo-C44:2-[acp] + soluble [acyl-carrier protein] + CO2
   enzyme: meromycolic acid 3-oxoacyl-(acyl carrier protein) synthase II (EC 2.3.1.294)
   note: natural substrates, generic, protein
   ids: MetaCyc RXN1G-32
63. cis-delta13-C32:1-[acp] + malonyl-[acp] + H+ = cis-delta15-3-oxo-C34:1-[acp] + soluble [acyl-carrier protein] + CO2
   enzyme: meromycolic acid 3-oxoacyl-(acyl carrier protein) synthase I (EC 2.3.1.293)
   note: natural substrates, generic, protein
   ids: MetaCyc RXN1G-324
64. cis,cis-delta5,23-C42:2-[acp] + malonyl-[acp] + H+ = cis,cis-delta7,25-3-oxo-C44:2-[acp] + soluble [acyl-carrier protein] + CO2
   enzyme: meromycolic acid 3-oxoacyl-(acyl carrier protein) synthase II (EC 2.3.1.294)
   note: natural substrates, generic, protein
   ids: MetaCyc RXN1G-334
65. cis,cis-delta17,35-C54:2-[acp] + malonyl-[acp] + H+ = cis,cis-delta19,37-3-oxo-C56:2-[acp] + soluble [acyl-carrier protein] + CO2
   enzyme: meromycolic acid 3-oxoacyl-(acyl carrier protein) synthase II (EC 2.3.1.294)
   note: natural substrates, generic, protein
   ids: MetaCyc RXN1G-374
66. cis,cis-delta13,25-C44:2-[acp] + malonyl-[acp] + H+ = cis,cis-delta15,27-3-oxo-C46:2-[acp] + soluble [acyl-carrier protein] + CO2
   enzyme: meromycolic acid 3-oxoacyl-(acyl carrier protein) synthase II (EC 2.3.1.294)
   note: natural substrates, generic, protein
   ids: MetaCyc RXN1G-424
67. malonyl-[acp] + arachidoyl-[acp] + H+ = 3-oxodocosanoyl-[acp] + CO2 + soluble [acyl-carrier protein]
   enzyme: beta-ketoacyl-[acyl-carrier-protein] synthase I (EC 2.3.1.41) [Homo sapiens FASN, OXSM; Mus musculus Fasn, Oxsm; Saccharomyces cerevisiae S288C CEM1, FAS2; Escherichia coli K-12 fabB; Arabidopsis thaliana KAS1, KAS2, KAS]
   note: natural substrates, generic, protein
   ids: MetaCyc RXN1G-445
68. cis,cis-delta7,25-C44:2-[acp] + malonyl-[acp] + H+ = cis,cis-delta9,27-3-oxo-C46:2-[acp] + soluble [acyl-carrier protein] + CO2
   enzyme: meromycolic acid 3-oxoacyl-(acyl carrier protein) synthase II (EC 2.3.1.294)
   note: natural substrates, generic, protein
   ids: MetaCyc RXN1G-557
69. cis,cis-delta9,21-C40:2-[acp] + malonyl-[acp] + H+ = cis,cis-delta11,23-3-oxo-C42:2-[acp] + soluble [acyl-carrier protein] + CO2
   enzyme: meromycolic acid 3-oxoacyl-(acyl carrier protein) synthase II (EC 2.3.1.294)
   note: natural substrates, generic, protein
   ids: MetaCyc RXN1G-580
70. cis,cis-delta19-37-C56:2-[acp] + malonyl-[acp] + H+ = cis,cis-delta21,39-3-oxo-C58:2-[acp] + soluble [acyl-carrier protein] + CO2
   enzyme: meromycolic acid 3-oxoacyl-(acyl carrier protein) synthase II (EC 2.3.1.294)
   note: natural substrates, generic, protein
   ids: MetaCyc RXN1G-582
71. cis,cis-delta15,27-C46:2-[acp] + malonyl-[acp] + H+ = cis,cis-delta17,29-3-oxo-C48:2-[acp] + soluble [acyl-carrier protein] + CO2
   enzyme: meromycolic acid 3-oxoacyl-(acyl carrier protein) synthase II (EC 2.3.1.294)
   note: natural substrates, generic, protein
   ids: MetaCyc RXN1G-660
72. cis,cis-delta3,21-C40:2-[acp] + malonyl-[acp] + H+ = cis,cis-delta5,23-3-oxo-C42:2-[acp] + soluble [acyl-carrier protein] + CO2
   enzyme: meromycolic acid 3-oxoacyl-(acyl carrier protein) synthase II (EC 2.3.1.294)
   note: natural substrates, generic, protein
   ids: MetaCyc RXN1G-79
73. cis,cis-delta9,27-C46:2-[acp] + malonyl-[acp] + H+ = cis,cis-delta11,29-3-oxo-C48:2-[acp] + soluble [acyl-carrier protein] + CO2
   enzyme: meromycolic acid 3-oxoacyl-(acyl carrier protein) synthase II (EC 2.3.1.294)
   note: natural substrates, generic, protein
   ids: MetaCyc RXN1G-818
74. cis-delta15-C34:1-[acp] + malonyl-[acp] + H+ = cis-delta17-3-oxo-C36:1-[acp] + soluble [acyl-carrier protein] + CO2
   enzyme: meromycolic acid 3-oxoacyl-(acyl carrier protein) synthase I (EC 2.3.1.293)
   note: natural substrates, generic, protein
   ids: MetaCyc RXN1G-840
75. cis,cis-delta17,29-C48:2-[acp] + malonyl-[acp] + H+ = cis,cis-delta19,31-3-oxo-C50:2-[acp] + soluble [acyl-carrier protein] + CO2
   enzyme: meromycolic acid 3-oxoacyl-(acyl carrier protein) synthase II (EC 2.3.1.294)
   note: natural substrates, generic, protein
   ids: MetaCyc RXN1G-883
76. cis,cis-delta5,17-C36:2-[acp] + malonyl-[acp] + H+ = cis,cis-delta7,19-3-oxo-C38:2-[acp] + soluble [acyl-carrier protein] + CO2
   enzyme: meromycolic acid 3-oxoacyl-(acyl carrier protein) synthase II (EC 2.3.1.294)
   note: natural substrates, generic, protein
   ids: MetaCyc RXN1G-89
77. cis,cis-delta15,33-C52:2-[acp] + malonyl-[acp] + H+ = cis,cis-delta17,35-3-oxo-C54:2-[acp] + soluble [acyl-carrier protein] + CO2
   enzyme: meromycolic acid 3-oxoacyl-(acyl carrier protein) synthase II (EC 2.3.1.294)
   note: natural substrates, generic, protein
   ids: MetaCyc RXN1G-94
78. cis,cis-delta19,31-3-hydroxyC50:2-[acp] = trans-delta2-cis,cis-delta19,31-C50:3-[acp] + H2O
   enzyme:  (EC 4.2.1.M2)
   note: natural substrates
   ids: MetaCyc RXN1G-1004
79. cis,cis-delta19,31-3-hydroxyC50:2-[acp] + NADP+ = cis,cis-delta19,31-3-oxo-C50:2-[acp] + NADPH + H+
   enzyme:  (EC 1.1.1.M9)
   note: natural substrates
   ids: MetaCyc RXN1G-951
80. cis,cis-delta11,29-C48:2-[acp] + NAD+ = trans-delta2-cis,cis-delta11,29-C48:3-[acp] + NADH + H+
   enzyme: meromycolic acid enoyl-[acyl-carrier-protein] reductase (EC 1.3.1.118)
   note: natural substrates
   ids: MetaCyc RXN1G-915
81. cis,cis-delta13,31-3-hydroxy C50:2-[acp] + NADP+ = cis,cis-delta13,31-3-oxo-C50:2-[acp] + NADPH + H+
   enzyme:  (EC 1.1.1.M9)
   note: natural substrates
   ids: MetaCyc RXN1G-1050
82. cis,cis-delta13,31-3-hydroxy C50:2-[acp] = trans-delta2-cis,cis-delta13,31-C50:3-[acp] + H2O
   enzyme:  (EC 4.2.1.M2)
   note: natural substrates
   ids: MetaCyc RXN1G-1081
83. cis-delta19-3-hydroxyC38:1-[acp] + NADP+ = cis-delta19-3-oxo-C38:1-[acp] + NADPH + H+
   enzyme:  (EC 1.1.1.M9)
   note: natural substrates
   ids: MetaCyc RXN1G-1053
84. cis-delta19-3-hydroxyC38:1-[acp] = trans-delta2-cis-delta19-C38:2-[acp] + H2O
   enzyme:  (EC 4.2.1.M1)
   note: natural substrates
   ids: MetaCyc RXN1G-1084
85. cis,cis-delta19,31-C50:2-[acp] + NAD+ = trans-delta2-cis,cis-delta19,31-C50:3-[acp] + NADH + H+
   enzyme: meromycolic acid enoyl-[acyl-carrier-protein] reductase (EC 1.3.1.118)
   note: natural substrates
   ids: MetaCyc RXN1G-1057
86. cis,cis-delta13,31-C50:2-[acp] + NAD+ = trans-delta2-cis,cis-delta13,31-C50:3-[acp] + NADH + H+
   enzyme: meromycolic acid enoyl-[acyl-carrier-protein] reductase (EC 1.3.1.118)
   note: natural substrates
   ids: MetaCyc RXN1G-1117